Pathway figure: Proposed model of GRK2-mediated inhibition of Akt/eNOS pathway in diabetes
Paper: G Protein–Coupled Receptor Kinase 2, With β-Arrestin 2, Impairs Insulin-Induced Akt/Endothelial Nitric Oxide Synthase Signaling in ob/ob Mouse Aorta. Kumiko Taguchi, et al. Diabetes. 2012 Aug;61(8):1978-1985. PMC3402304, F6
Text mining of the figure suggests these Homo sapiens genes: AKT1, AKT3, NOS3, THRA, ARRB2, AKT2, GRK2, THRB

Caption: Proposed model of GRK2-mediated inhibition of Akt/eNOS pathway in diabetes. In normal aortas, binding of insulin to IR activates Akt/eNOS pathway via β-arrestin 2 (βarr2) activation, and GRK2 is not translocated. In diabetes, however, GRK2, which is present in increased quantities, binds to Akt (and βarr2 is not activated). This leads to reductions of Akt/eNOS signaling and NO production in the membrane.
